2-hydroxyquinoline 5,6-dioxygenase
EC 1.14.12.16
Class: Oxidoreductases > Acting on paired donors, with incorporation or reduction of molecular oxygen > With NADH or NADPH as one donor, and incorporation of two atoms of oxygen into the other donor
Systematic name: quinolin-2-ol,NADH:oxygen oxidoreductase (5,6-hydroxylating)
Also called: 2-oxo-1,2-dihydroquinoline 5,6-dioxygenase; quinolin-2-ol 5,6-dioxygenase; quinolin-2(1H)-one 5,6-dioxygenase

Reaction
* quinolin-2-ol + NADH + H+ + O2 = 2,5,6-trihydroxy-5,6-dihydroquinoline + NAD+

Reactions in KEGG
* Quinolin-2-ol + Oxygen + NADH + H+ <=> 2,5,6-Trihydroxy-5,6-dihydroquinoline + NAD+ (R05157)

Substrates
* quinolin-2-ol; NADH; H+; O2

Products
* 2,5,6-trihydroxy-5,6-dihydroquinoline; NAD+

Comment
* 3-Methylquinolin-2-ol, quinolin-8-ol and quinolin-2,8-diol are also substrates. Quinolin-2-ols exist largely as their quinolin-2(1H)-one tautomers

History
* EC 1.14.12.16 created 1999

References
* Schach S et al. Quinoline 2-oxidoreductase and 2-oxo-1,2-dihydroquinoline 5,6-dioxygenase from Comamonas testosteroni 63. The first two enzymes in quinoline and 3-methylquinoline degradation. Eur J Biochem 232:536-44 (1995) PMID:7556204
